Organism: Mycobacterium flavescens PYR-GCK
Source: RegPrecise 3
Regulator type: RNA regulatory element
Size: 1 genes in 1 operons
Method: comparative genomics reconstruction; positions are relative to the first gene's start codon

Regulated operons:
Operon metH
  Element: GCGTCGAGAGGCGTT... at -77 (score 26.2)
  metH (Mflv_3053): 5-methyltetrahydrofolate--homocysteine methyltransferase, MetH

Regulon: SAH_riboswitch regulon
Biological process: Methionine metabolism
Effector: S-adenosylhomocysteine
Regulator family: RF01057
Regulog: SAH_riboswitch - Mycobacteriaceae
